Organism: Homo sapiens
Modification: polyubiquitination

Substrates and sites (the sources may list a subunit or partner of the modifying enzyme):
MAVS: Lys10 [SIGNOR; PMID 22626058]

Enzyme: TRIM25
Protein name: E3 ubiquitin/ISG15 ligase TRIM25